type IV pilus assembly protein PilP
KEGG ortholog K02665
Symbol: pilP

Functional classification
* KEGG Orthology (KO) > Brite Hierarchies > Protein families: signaling and cellular processes > Secretion system
* KEGG Orthology (KO) > Brite Hierarchies > Protein families: signaling and cellular processes > Bacterial motility proteins
* Secretion system > Type II secretion system > Pilin secretion/fimbrial assembly protein
* Bacterial motility proteins > Pilus system > Pilus assembly proteins

Genes in model organisms
* Pseudomonas aeruginosa PAO1: pilP

Cross-references
* COG: COG3168

References
* Ayers M et al. PilM/N/O/P proteins form an inner membrane complex that affects the stability of the Pseudomonas aeruginosa type IV pilus secretin. J Mol Biol 394:128-42 (2009) doi:10.1016/j.jmb.2009.09.034
* Tammam S et al. PilMNOPQ from the Pseudomonas aeruginosa type IV pilus system form a transenvelope protein interaction network that interacts with PilA. J Bacteriol 195:2126-35 (2013) doi:10.1128/JB.00032-13
